Type: small molecule
Organism: Homo sapiens

Curated causal relations that act on it:
- HACD (protein family: HACD1, HACD4, HACD2, HACD3) down-regulates the quantity of [this small molecule] by chemical modification.
  Evidence (PMID 18554507; Homo sapiens): Very long-chain fatty acids are produced through a four-step cycle. Mammals have four candidates, HACD1-4, based on sequence similarities to the recently identified yeast Phs1, although HACD3 and HACD4 share relatively weak similarity. We demonstrate that all four of these human proteins are indeed 3-hydroxyacyl-CoA dehydratases.We also established that the HACD proteins interact with ELOVL proteins. Our analyses have completed the identification of mammalian enzymes responsible for the entire VLCFA elongation cycle.

Regulated entity: very long-chain (R)-3-hydroxyacyl-CoA(4-)
Identifier: CHEBI:85440